Organism: Homo sapiens
Category: Metabolite Pathway / Metabolic

Description
Phosphatidylcholines (PC) are a class of phospholipids that incorporate a phosphocholine headgroup into a diacylglycerol backbone. They are the most abundant phospholipid in eukaryotic cell membranes and has both structural and signalling roles. In eukaryotes, there exist two phosphatidylcholine biosynthesis pathways: the Kennedy pathway and the methylation pathway. The Kennedy pathway begins with the direct phosphorylation of free choline into phosphocholine followed by conversion into CDP-choline and subsequently phosphatidylcholine. It is the major synthesis route in animals. The methylation pathway involves the 3 successive methylations of phosphatidylethanolamine to form phosphatidylcholine. The first reaction of the Kennedy pathway involves the cytosol-localized enzyme choline/ethanolamine kinase catalyzing the conversion of choline into phosphocholine. Second, choline-phosphate cytidylyltransferase, localized to the endoplasmic reticulum membrane, catalyzes the conversion of phosphocholine to CDP-choline. Last, choline/ethanolaminephosphotransferase catalyzes phosphatidylcholine biosynthesis from CDP-choline. It requires either magnesium or manganese ions as cofactors. A parallel Kennedy pathway forms phosphatidylethanolamine from ethanolamine - the only difference being a different enzyme, ethanolamine-phosphate cytidylyltransferase, catalyzing the second step. Phosphatidylethanolamine is also synthesized from phosphatidylserine in the mitochondrial membrane by phosphatidylserine decarboxylase. Phosphatidylethanolamine funnels into the methylation pathway in which phosphatidylethanolamine N-methyltransferase (PEMT) then catalyzes three sequential N-methylation steps to convert phosphatidylethanolamine to phosphatidylcholine. PEMT uses S-adenosyl-L-methionine as a methyl donor.

Proteins
Phosphatidylethanolamine N-methyltransferase (PEMT, Q9UBM1); Phosphatidylserine decarboxylase proenzyme (PISD, Q9UG56); Ethanolamine-phosphate cytidylyltransferase (PCYT2, Q99447); Choline/ethanolaminephosphotransferase 1 (CEPT1, Q9Y6K0); Choline kinase alpha (CHKA, P35790); Choline-phosphate cytidylyltransferase A (PCYT1A, P49585)

Metabolites
Adenosine diphosphate; Adenosine triphosphate; CDP-Choline; CDP-Ethanolamine; Carbon dioxide; Choline; Cytidine monophosphate; Cytidine triphosphate; DG(11D5/13D5/0:0); Ethanolamine; Hydrogen Ion; O-Phosphoethanolamine; PC(11D5/13D5); PE(11D5/13D5); PE-NMe(11D5/13D5); PE-NMe2(11D5/13D5); PS(11D5/13D5); Phosphorylcholine; Pyrophosphate; S-Adenosylhomocysteine; S-Adenosylmethionine

Reactions
1. PS(11D5/13D5) => Carbon dioxide + PE(11D5/13D5); catalyst: Phosphatidylserine decarboxylase proenzyme (PISD)
2. S-Adenosylmethionine + PE(11D5/13D5) => S-Adenosylhomocysteine + PE-NMe(11D5/13D5); catalyst: Phosphatidylethanolamine N-methyltransferase (PEMT)
3. PE-NMe(11D5/13D5) + S-Adenosylmethionine => S-Adenosylhomocysteine + PE-NMe2(11D5/13D5); catalyst: Phosphatidylethanolamine N-methyltransferase (PEMT); EC 2.1.1.71
4. PE-NMe2(11D5/13D5) + S-Adenosylmethionine => S-Adenosylhomocysteine + PC(11D5/13D5); catalyst: Phosphatidylethanolamine N-methyltransferase (PEMT); EC 2.1.1.71
5. Ethanolamine + Adenosine triphosphate => Adenosine diphosphate + Hydrogen Ion + O-Phosphoethanolamine; catalyst: Choline kinase alpha (CHKA); EC 2.7.1.82
6. Cytidine triphosphate + O-Phosphoethanolamine => CDP-Ethanolamine + Pyrophosphate; catalyst: Ethanolamine-phosphate cytidylyltransferase (PCYT2); EC 2.7.7.14
7. CDP-Ethanolamine + DG(11D5/13D5/0:0) => Cytidine monophosphate + PE(11D5/13D5); catalyst: Choline/ethanolaminephosphotransferase 1 (CEPT1)
8. Choline + Adenosine triphosphate => Adenosine diphosphate + Phosphorylcholine; catalyst: Choline kinase alpha (CHKA)
9. Cytidine triphosphate + Phosphorylcholine => CDP-Choline + Pyrophosphate; catalyst: Choline-phosphate cytidylyltransferase A (PCYT1A); EC 2.7.7.15
10. DG(11D5/13D5/0:0) + CDP-Choline => Cytidine monophosphate + PC(11D5/13D5) + Hydrogen Ion; catalyst: Choline/ethanolaminephosphotransferase 1 (CEPT1)

References
PMID 19915674, PMID 22791820, PMID 10893425, PMID 24387990, PMID 24387991, PMID 7918629, PMID 9083101, PMID 14702039

Pathway: Phosphatidylcholine Biosynthesis PC(11D5/13D5) (SMP0030252, PW031134)